Klf8 (Kruppel-like transcription factor 8)
Mus musculus, TRRUST v2

Content: regulatory links found by sentence-based text mining and checked by hand

Activated targets (1):
- Mmp14 (matrix metallopeptidase 14 (membrane-inserted)): PMID 23812425
